Transcription profiling of feline mammary carcinomas and derived cell lines reveals biomarkers and drug targets associated with metabolic and cell cycle pathways
Transcription profiling of feline mammary carcinomas and derived cell lines reveals biomarkers and drug targets associated with metabolic and cell cycle pathways. José Luis Granados-Soler, et al. Sci Rep. 2022;12:17025. PMC9553959, F4

Upregulated genes enriching the Antigen Processing and Presentation pathway (fca04612) in basal-like triple-negative tumours. Gene log2 fold change relative to controls is indicated in yellow (upregulated) or blue (downregulated), white boxes represent genes not detected. Data on KEGG graph rendered by “Pathview” (https://pathview.uncc.edu/).

Possible Homo sapiens genes, matched automatically to the figure's text: CANX, IFNG, TNF, CALR, CTSB, TAPBP, CTSL, CTSS, CD4
